Disease: Severe fever with thrombocytopenia syndrome
KEGG disease H01416
Category: Viral infectious disease

Severe fever with thrombocytopenia syndrome (SFTS) is a life-threatening infectious disease caused by SFTS virus (SFTSV), a phlebovirus in the order Bunyavirales of -ssRNA viruses, and transmitted by Ixodoidea ticks. SFTSV was first isolated in 2009 in China.

Pathogens
* SFTS virus HB29

Parent group
* Arthropod-borne viral fever

Classification
* Human diseases in ICD-11 classification > 01 Certain infectious or parasitic diseases > Certain arthropod-borne viral fevers > 1D4E  Severe fever with thrombocytopenia syndrome
* Genome-based classification of infectious diseases > Viral infections > Infections caused by -ssRNA viruses
* Infectious diseases by law in Japan [br08406.html]
* Specified pathogens by law in Japan [br08416.html]

Cross-references
* ICD-11: 1D4E

References
* Liu Q et al. Severe fever with thrombocytopenia syndrome, an emerging tick-borne zoonosis. Lancet Infect Dis 14:763-72 (2014) doi:10.1016/S1473-3099(14)70718-2
* Liu S et al. Systematic review of severe fever with thrombocytopenia syndrome: virology, epidemiology, and clinical characteristics. Rev Med Virol 24:90-102 (2014) doi:10.1002/rmv.1776
